HEXB: pathway-derived functional interactions
Reactome functional interaction network. Organism: Homo sapiens.

- HEXB acts on [catalysis] GM2A, PSAP.
- HEXB is acted on by [expression control] EP300.
- HEXB is functionally linked, without direction, to [same complex] HEXA.